Possible Homo sapiens genes, matched automatically to the figure's text: FOXO3, NAMPT, VHL, HIF1A, TFAM, FOXO1, NRF1

Caption: AMPK as a switch of energy state-mediated pathway. (A) Under a low-energy state, activated AMPK depends on the SIRT1-PGC-1α axis to eliminate cellular energy stress. (B) Under the basic energy state, SIRT1 regulates mitochondrial biogenesis through a pathway independent of AMPK and PGC-1α.
Paper: Relieving Cellular Energy Stress in Aging, Neurodegenerative, and Metabolic Diseases, SIRT1 as a Therapeutic and Promising Node. Yang Fang, et al. Front Aging Neurosci. 2021;13:738686. PMC8489683, F1
Pathway figure: Relieving Cellular Energy Stress in Aging, Neurodegenerative, and Metabolic Diseases, SIRT1 as a Therapeutic and Promising Node
